MNXR96622: Ethanolamine phosphotransferase (C18:1,C18:2)

Reaction: CMP + Phosphatidylethanolamine (homo sapiens, C18:1, C18:2) = CDP-ethanolamine + Diacylglycerol (homo sapiens, C18:1, C18:2)
Not balanced or not checked.

The same reaction in each source database:
- BiGG CEPTE_18_1_18_2 (Ethanolamine phosphotransferase (C18:1,C18:2)): CMP C9H12N3O8P + H+ + Phosphatidylethanolamine (homo sapiens, C18:1, C18:2) = CDPethanolamine C11H19N4O11P2 + Diacylglycerol (homo sapiens, C18:1, C18:2)
